Caption: A simplified representation of the ethylene pathway including biosynthesis, signaling, and regulation (modif. ; ; ).
Paper: Ethylene: Management and breeding for postharvest quality in vegetable crops. A review. Giacomo Cocetta, et al. Front Plant Sci. 2022;13:968315. PMC9702508, F1
Pathway figure: Ethylene: Management and breeding for postharvest quality in vegetable crops. A review
